Ligand: (-)-pentazocine
Type: synthetic organic, approved drug

Targets:
1. δ receptor [OPRD1] (agonist, full agonist; pKi 7.3; human; PMID 9686407)
2. κ receptor [OPRK1] (agonist, partial agonist; pKi 7.8-8.6; human; PMID 9686407, 9262330)
3. μ receptor [OPRM1] (agonist, partial agonist; pKi 8.4; human; PMID 9686407)
4. sigma receptor chaperone 1 [SIGMAR1] (antagonist, non-selective; human)